MNXR205793: reaction in the MetaNetX namespace

Reaction: D-glucuronate (MNXM1105765) + H(+) (MNXM1) + (2S)-hesperetin (MNXM2681) = Hesperetin 3'-O-glucuronide (MNXM126436) + H2O (WATER)
Mass and charge balanced.

The same reaction in each source database:
- VMH HST_3_GLC_GLCAASE: Water + Hesperetin 3-O-Glucuronide (Aglycone Of Hesperidin) => D-glucuronate + Hesperetin
- VMH HST_3_GLC_GLCAASEe: Water + Hesperetin 3-O-Glucuronide (Aglycone Of Hesperidin) => D-glucuronate + Hesperetin
- VMH HST_3_GLC_GLCAASEepp: Water + Hesperetin 3-O-Glucuronide (Aglycone Of Hesperidin) => D-glucuronate + Hesperetin
